Left side:
- fluometuron: CHEBI:82012; formula C10H11F3N2O, charge 0; SMILES CN(C)C(=O)Nc1cccc(C(F)(F)F)c1
- O2 [dioxygen]: CHEBI:15379; formula O2, charge 0; SMILES O=O
- 2 x reduced [2Fe-2S]-[ferredoxin]: GENERIC:10001; reactive part [2Fe-2S](1+) (CHEBI:33738)
- 2 x H(+) [hydron]: CHEBI:15378; formula H, charge 1; SMILES [H+]
Right side:
- 3-[3-(trifluoromethyl)phenyl]-1-methylurea: CHEBI:157704; formula C9H9F3N2O, charge 0; SMILES CNC(=O)Nc1cccc(C(F)(F)F)c1
- formaldehyde: CHEBI:16842; formula CH2O, charge 0; SMILES C=O
- H2O [water]: CHEBI:15377; formula H2O, charge 0; SMILES O
- 2 x oxidized [2Fe-2S]-[ferredoxin]: GENERIC:10000; reactive part [2Fe-2S](2+) (CHEBI:33737)
Reaction SMILES (left to right): CN(C)C(=O)NC1=CC=CC(C(F)(F)F)=C1.S1[Fe]S[Fe+]1.S1[Fe]S[Fe+]1.O=O.[H+].[H+]>>CNC(=O)NC1=CC(C(F)(F)F)=CC=C1.[H]C([H])=O.S1[Fe+]S[Fe+]1.S1[Fe+]S[Fe+]1.[H]O[H]
Status: approved, chemically balanced.

Enzymes curated in Swiss-Prot (2 proteins, 1 organisms):
- Sphingobium sp. (strain YBL2): pdmA, N,N-dimethyl phenylurea N-demethylase subunit alpha (S5RR11; physiological direction left-to-right; experimental; PMID:24123738); pdmB, N,N-dimethyl phenylurea N-demethylase subunit beta (S5SC42; physiological direction left-to-right; experimental; PMID:24123738)

Literature: PMID:24123738

These participants make up RHEA:65792: fluometuron + 2 reduced [2Fe-2S]-[ferredoxin] + O2 + 2 H(+) = 3-[3-(trifluoromethyl)phenyl]-1-methylurea + formaldehyde + 2 oxidized [2Fe-2S]-[ferredoxin] + H2O
Cross-references: MetaCyc RXN-21363
Specific form of: a 1,1-dimethyl-3-phenylurea + 2 reduced [2Fe-2S]-[ferredoxin] + O2 + 2 H(+) = a 1-methyl-3-phenylurea + formaldehyde + 2 oxidized [2Fe-2S]-[ferredoxin] + H2O (RHEA:65768)
